17-Oxosparteine <=> Lupanine
KEGG reaction R09049

Equation
17-Oxosparteine <=> Lupanine

Compounds
* Lupanine (C10772, C15H24N2O)
* 17-Oxosparteine (C18158, C15H24N2O)

Substrate-product pairs
* Lupanine / 17-Oxosparteine (RC02409)

Pathways
* Tropane, piperidine and pyridine alkaloid biosynthesis (map00960)

Comment
* enzyme not yet characterized
